EC 1.1.1.368: 6-hydroxycyclohex-1-ene-1-carbonyl-CoA dehydrogenase (BRENDA)
Synonyms: HAD, ThaADH
BRENDA pathways: benzoyl-CoA degradation
KEGG pathways: Benzoate degradation; Microbial metabolism in diverse environments
MetaCyc pathways: benzoyl-CoA degradation II (anaerobic); crotonate fermentation (to acetate and cyclohexane carboxylate)

Protein in Thauera aromatica: had (O87871) [Laempe 1999]; studied in [Loderer 2015]
Natural substrates and products in Thauera aromatica: 6-hydroxycyclohex-1-ene-1-carbonyl-CoA + NAD+ => 6-oxocyclohex-1-ene-1-carbonyl-CoA + NADH + H+ (the enzyme participates in the central benzoyl-CoA degradation pathway of some anaerobic bacteria) [Laempe 1999]; 6-hydroxycyclohex-1-ene-1-carbonyl-CoA + NAD+ -> 6-oxocyclohex-1-ene-1-carbonyl-CoA + NADH + H+ [Loderer 2015]
Substrates and products in Thauera aromatica: 6-hydroxycyclohex-1-ene-1-carbonyl-CoA + NAD+ => 6-oxocyclohex-1-ene-1-carbonyl-CoA + NADH + H+ (the enzyme is specific for NAD+, no activity with NADP+. The enzyme is specific for 6-hydroxycyclohex-1-ene-1-carbonyl-CoA, no activity with 2-hydroxycyclohexane-1-carbonyl-CoA) [Laempe 1999]; 1,2-cyclohexanedione + NADH + H+ -> ? + NAD+ [Loderer 2015]; 1,3-cyclopentanedione + NADH + H+ -> ? + NAD+ [Loderer 2015]; the enzyme exhibits a substrate specificity with highest activities on cyclic alpha- and beta-diketones including 1,2-cyclohexanedione and 1,3-cyclopentanedione, enzyme activity with 1,2-cyclohexanedione, 1,3-cyclohexanedione, and 1,3-cyclopentanedione as well as with 2,3/pentanedione, ethyl pyruvate, and cyclohexanone, but ThaADH converts neither acetophenone nor benzaldehyde which are both preferred substrates of many known zinc-dependent ADHs. The enzyme actually prefers substrates with the reactive carbonyl function being located inside a cyclohexyl or cyclopentyl structure [Loderer 2015]
Cofactors in Thauera aromatica: NAD+ (the enzyme is specific for NAD+, no activity with NADP+) [Laempe 1999]; NAD+ (specific for, no activity with NADP+) [Loderer 2015]
Metals and ions in Thauera aromatica: activity is not increased after adding 2-20 mM of ZnCl2 [Laempe 1999]; Zn2+ (zinc-dependent enzyme, the ADH enzymes have a Rossman fold motif containing two zinc atoms per subunit. The first zinc atom is directly involved in catalysis while the second is important for the overall structure of the enzyme) [Loderer 2015]
Inhibitors (-) in Thauera aromatica: the enzymew is insensitive to 10 mM EDTA, 1 mM 2,2'-bipyridyl, or 1 mM pyrazole [Laempe 1999]
KM in Thauera aromatica: 0.06 mM for 6-hydroxycyclohex-1-ene-1-carbonyl-CoA (pH 7.4, 37°C) [Laempe 1999]
kcat in Thauera aromatica: 7 s-1 for 6-hydroxycyclohex-1-ene-1-carbonyl-CoA (pH 7.4, 37°C, calculated as kcat number per subunit) [Laempe 1999]
Specific activity in Thauera aromatica: 11.8 µmol/min/mg (pH 7.4, 37°C, substrate: 6-hydroxycyclohex-1-ene-1-carbonyl-CoA) [Laempe 1999]
Function in Thauera aromatica: evolution (the enzyme belongs to the zinc-dependent alcohol dehydrogenases (ADHs)) [Loderer 2015]; metabolism (the enzyme is involved in the benzoate degradation pathway) [Loderer 2015]; ThaADH three-dimensional structure modeling overview. A bulky aromatic residue, that plays a crucial role in the definition of the substrate binding pockets of most ADHs, is replaced by a glycine residue in ThaADH. This structural difference leads to the formation of one large binding pocket instead of two smaller ones and consequently to a preference for cyclic diketones over linear bulky substrates [Loderer 2015]
Expression in Thauera aromatica: down-regulated (expression of the enzyme activity is under negative control by oxygen) [Laempe 1999]; up-regulated (gene expression is positively controlled by benzoate, an intermediate of the central benzoyl-CoA pathway) [Laempe 1999]
Source tissue in Thauera aromatica: culture condition (when cells are grown aerobically with benzoate the activity is 20-25fold lower than in cells grown anaerobically with benzoate) [Laempe 1999]
Subunits in Thauera aromatica: x * 38000, SDS-PAGE [Laempe 1999]; homodimer (2 * 38000, SDS-PAGE) [Loderer 2015]
Molecular weight in Thauera aromatica: 38000 Da (x * 38000, SDS-PAGE) [Laempe 1999]; 78000 Da (gel filtration) [Laempe 1999]
pH optimum in Thauera aromatica: 7.2-7.4 [Laempe 1999]; 7.4 (assay at) [Laempe 1999]; 6 (recombinant enzyme) [Loderer 2015]
pH range in Thauera aromatica: 6-7 (recombinant enzyme, maximal activity at pH 6.0, 40% of maximal activity at pH 7.0, and 15% at pH 5.0, profile overview) [Loderer 2015]
Temperature optimum in Thauera aromatica: 37 °C (assay at) [Laempe 1999]; 50 °C (recombinant enzyme) [Loderer 2015]
Cloning in Thauera aromatica: overexpressed in Escherichia coli [Laempe 1999]; gene ThaADH, recombinant expression of C-terminally StrepII-tagged in Escherichia coli strain BL21(DE3) [Loderer 2015]
Purification in Thauera aromatica: recombinant protein [Laempe 1999]; recombinant enzyme from Escherichia coli strain BL21(DE3) by affinity chromatography [Loderer 2015]
Names used in Thauera aromatica: HAD [Laempe 1999]; ThaADH [Loderer 2015]

References:
[Laempe 1999] Laempe, D.; Jahn, M.; Fuchs, G. 6-Hydroxycyclohex-1-ene-1-carbonyl-CoA dehydrogenase and 6-oxocyclohex-1-ene-1-carbonyl-CoA hydrolase, enzymes of the benzoyl-CoA pathway of anaerobic aromatic metabolism in the denitrifying bacterium Thauera aromatica (1999), Eur. J. Biochem., 263, 420-429.
[Loderer 2015] Loderer, C.; Morgenstern, F.; Ansorge-Schumacher, M. A zinc-dependent alcohol dehydrogenase (ADH) from Thauera aromatica, reducing cyclic alpha- and beta-diketones (2015), Adv. Synth. Catal., 357, 1872-1880 .